Regulon: ArgR regulon
Organism: Mycobacterium leprae TN
Source: RegPrecise 3
Regulator type: Transcription factor
Regulation mode: repressor (activator)
Size: 8 genes in 1 operons
Method: comparative genomics reconstruction; positions are relative to the first gene's start codon
Biological process: Arginine biosynthesis
Effector: Arginine
Regulator family: ArgR
Regulator locus tag: ML1411
Regulog: ArgR - Mycobacteriaceae

Regulated operons:
- argC-argJ-argB-argD-argF-argR-argG-argH. Site: TTTGCGAAATAATGCATA at -37 (score 5.6). Genes: argC (ML1406): N-acetyl-gamma-glutamyl-phosphate reductase (EC 1.2.1.38); argJ (ML1407): Glutamate N-acetyltransferase (EC 2.3.1.35) / N-acetylglutamate synthase (EC 2.3.1.1); argB (ML1408): Acetylglutamate kinase (EC 2.7.2.8); argD (ML1409): Acetylornithine aminotransferase (EC 2.6.1.11); argF (ML1410): Ornithine carbamoyltransferase (EC 2.1.3.3); argR (ML1411): Arginine metabolism transcriptional regulator ArgR, ArgR family; argG (ML1412): Argininosuccinate synthase (EC 6.3.4.5); argH (ML1413): Argininosuccinate lyase (EC 4.3.2.1).
